References for The Prion Peptide (PrP) Family (TC 1.C.48)
=========================================================

Godsave, S.F., P.J. Peters, and H. Wille. (2015). Subcellular distribution of the prion protein in sickness and in health. Virus Res 207: 136-145.
Kourie, J.I. and A. Culverson. (2000). Prion peptide fragment PrP[106-126] forms distinct cation channel types. J. Neuro. Res. 62: 120-133.
Kourie, J.I. and A.A. Shorthouse. (2000). Properties of cytotoxic peptide-formed ion channels. Am. J. Physiol. Cell Physiol. 278: C1063-C1087.
Kourie, J.I., B.L. Kenna, D. Tew, M.F. Jobling, C.C. Curtain, C.L. Masters, K.J. Barnham, and R. Cappai. (2003). Copper modulation of ion channels of PrP[106-126] mutant prion peptide fragments. J. Membr. Biol. 193: 35-45.
Mani, K., F. Cheng, B. Havsmark, M. Jönsson, M. Belting, and L.A. Fransson. (2003). Prion, amyloid β-derived Cu(II) ions, or free Zn(II) ions support S-nitroso-dependent autocleavage of glypican-1 heparan sulfate. J. Biol. Chem. 278: 38956-38965.
Premzl, M. and V. Gamulin. (2007). Comparative genomic analysis of prion genes. BMC Genomics 8: 1.
Sabareesan, A.T., J. Singh, S. Roy, J.B. Udgaonkar, and M.K. Mathew. (2016). The Pathogenic A116V Mutation Enhances Ion-Selective Channel Formation by Prion Protein in Membranes. Biophys. J. 110: 1766-1776.
Sarnataro, D., A. Pepe, and C. Zurzolo. (2017). Cell Biology of Prion Protein. Prog Mol Biol Transl Sci 150: 57-82.
Taylor, D.R., I.J. Whitehouse, and N.M. Hooper. (2009). Glypican-1 mediates both prion protein lipid raft association and disease isoform formation. PLoS Pathog 5: e1000666.
Wu, D., W. Zhang, Q. Luo, K. Luo, L. Huang, W. Wang, T. Huang, R. Chen, Y. Lin, D. Pang, and G. Xiao. (2010). Copper (II) promotes the formation of soluble neurotoxic PrP oligomers in acidic environment. J. Cell. Biochem. 111: 627-633.